Drug: Satranidazole (INN)
KEGG drug D13011

[Properties]
Formula: C8H11N5O5S
Exact mass: 289.0481
Mol weight: 289.27

[Efficacy]
Antiprotozoal

[Classification]
Anatomical Therapeutic Chemical (ATC) classification > P ANTIPARASITIC PRODUCTS, INSECTICIDES AND REPELLENTS > P01 ANTIPROTOZOALS > P01A AGENTS AGAINST AMOEBIASIS AND OTHER PROTOZOAL DISEASES > P01AB Nitroimidazole derivatives > P01AB08 Satranidazole

[Comment]
Nitroimidazole derivative
ATC code: P01AB08

[Cross-references]
CAS: 56302-13-7
PubChem: 505028108
